MNXR153581: reduced-riboflavin:NADP+ oxidoreductase

Reaction: 2 H(+) + riboflavin + NADPH = NADP(+) + reduced riboflavin
Mass and charge balanced.
EC numbers: 1.5.1.30 (flavin reductase (NADPH)); 1.5.1.41 (riboflavin reductase [NAD(P)H])

The same reaction in each source database:
- KEGG R05707 (reduced-riboflavin:NADP+ oxidoreductase): Reduced riboflavin + NADP+ <=> Riboflavin + NADPH + H+
- Rhea 19377: reduced riboflavin + NADP(+) = riboflavin + NADPH + 2 H(+)
